Reaction: ATP (MNXM3) + Nucleoside phosphate (MNXM96971) = ADP (MNXM40333) + NDP (MNXM735702)
Not balanced or not checked.
Compounds:
- ATP (MNXM3; chebi:30616), C10H12N5O13P3, charge -4, SMILES NC1=NC=NC2=C1N=CN2[C@@H]1O[C@H](COP(=O)([O-])OP(=O)([O-])OP(=O)([O-])[O-])[C@@H](O)[C@H]1O
- Nucleoside phosphate (MNXM96971; keggC:C01329), C5H10O7P*, charge 0, SMILES [*][C@@H]1O[C@H](COP(=O)(O)O)[C@@H](O)[C@H]1O
- ADP (MNXM40333; chebi:456216), C10H12N5O10P2, charge -3, SMILES NC1=NC=NC2=C1N=CN2[C@@H]1O[C@H](COP(=O)([O-])OP(=O)([O-])[O-])[C@@H](O)[C@H]1O
- NDP (MNXM735702; keggC:C00454), C5H11O10P2*, charge 0, SMILES [*][C@@H]1O[C@H](COP(=O)(O)OP(=O)(O)O)[C@@H](O)[C@H]1O

The same reaction in each source database:
- KEGG: ATP + Nucleoside phosphate <=> ADP + NDP

Names: ATP:nucleoside-phosphate phosphotransferase; nucleoside-phosphate kinase
EC numbers: 2.7.4.4 (nucleoside-phosphate kinase)
Source identifiers: KEGG R00334
MetaNetX MNXR146898
